L-proline amide hydrolase
Rhea reaction RHEA:26550

Enzyme classification: EC 3.5.1.101, L-proline amide hydrolase
Equation: (S)-piperazine-2-carboxamide + H2O = (S)-piperazine-2-carboxylate + NH4(+)
Left side:
- (S)-piperazine-2-carboxamide [(S)-piperazin-4-ium-2-carboxamide(1+)]: CHEBI:58919; formula C5H12N3O, charge 1; SMILES NC(=O)[C@@H]1C[NH2+]CCN1
- H2O [water]: CHEBI:15377; formula H2O, charge 0; SMILES O
Right side:
- (S)-piperazine-2-carboxylate [(S)-piperazine-2-carboxylic acid zwitterion]: CHEBI:58920; formula C5H10N2O2, charge 0; SMILES O=C([O-])[C@@H]1CNCC[NH2+]1
- NH4(+) [ammonium]: CHEBI:28938; formula H4N, charge 1; SMILES [NH4+]
Reaction SMILES (left to right): NC(=O)[C@@H]1C[NH2+]CCN1.[H]O[H]>>O=C([O-])[C@@H]1CNCC[NH2+]1.[H][N+]([H])([H])[H]
Status: approved, chemically balanced.
Cross-references: KEGG R09649; MetaCyc RXN-13714
Specific form of: a monocarboxylic acid amide + H2O = a monocarboxylate + NH4(+) (RHEA:12020)

Enzymes curated in Swiss-Prot (2 proteins, 2 organisms):
- Pseudomonas azotoformans: laaA, L-amino acid amidase (Q76KX0; experimental; PMID:15066172)
- Pseudomonas fluorescens (strain SBW25): laaA, L-amino acid amidase (C3K630; by similarity)

Literature: PMID:15066172
